L-lysine biosynthesis via DAP pathway in Campylobacter jejuni (strain RM1221)

Class: Amino-acid biosynthesis

Sub-pathway: (S)-tetrahydrodipicolinate from L-aspartate
Step 3 of 4: 4-hydroxy-tetrahydrodipicolinate synthase, gene dapA (CJE0897), UniProt Q5HUY6, EC 4.3.3.7
  L-aspartate 4-semialdehyde + pyruvate = (2S,4S)-4-hydroxy-2,3,4,5-tetrahydrodipicolinate + H2O + H(+) [RHEA:34171]
  Location: Cytoplasm
  Evidence for the pathway: by sequence model
Step 4 of 4: 4-hydroxy-tetrahydrodipicolinate reductase, gene dapB (CJE0190), UniProt Q5HWX1, EC 1.17.1.8
  (S)-2,3,4,5-tetrahydrodipicolinate + NAD(+) + H2O = (2S,4S)-4-hydroxy-2,3,4,5-tetrahydrodipicolinate + NADH + H(+) [RHEA:35323]
  (S)-2,3,4,5-tetrahydrodipicolinate + NADP(+) + H2O = (2S,4S)-4-hydroxy-2,3,4,5-tetrahydrodipicolinate + NADPH + H(+) [RHEA:35331]
  Location: Cytoplasm
  Evidence for the pathway: by sequence model

Sub-pathway: LL-2,6-diaminopimelate from (S)-tetrahydrodipicolinate (succinylase route)
Step 3 of 3: Succinyl-diaminopimelate desuccinylase, gene dapE (CJE1192), UniProt Q5HU53, EC 3.5.1.18
  N-succinyl-(2S,6S)-2,6-diaminopimelate + H2O = (2S,6S)-2,6-diaminopimelate + succinate [RHEA:22608]
  Cofactors: Zn(2+), Co(2+)
  Function: Catalyzes the hydrolysis of N-succinyl-L,L-diaminopimelic acid (SDAP), forming succinate and LL-2,6-diaminopimelate (DAP), an intermediate involved in the bacterial biosynthesis of lysine and meso-diaminopimelic acid, an essential component of bacterial cell walls.
  Evidence for the pathway: by sequence model

Sub-pathway: DL-2,6-diaminopimelate from LL-2,6-diaminopimelate
Step 1 of 1: Diaminopimelate epimerase, gene dapF (CJE1702), UniProt Q5HSQ5, EC 5.1.1.7
  (2S,6S)-2,6-diaminopimelate = meso-2,6-diaminopimelate [RHEA:15393]
  Location: Cytoplasm
  Function: Catalyzes the stereoinversion of LL-2,6-diaminopimelate (L,L-DAP) to meso-diaminopimelate (meso-DAP), a precursor of L-lysine and an essential component of the bacterial peptidoglycan.
  Evidence for the pathway: by sequence model
